Fibroid Tumor
Organism: Homo sapiens
Source: DisGeNet, disease

Members (6):
ESR1, INHBA, SFRP1, SMAD3, TSC2, WNT5B